beta-Alanine metabolism in Escherichia coli
Subsystem of Escherichia coli str. B substr. BL21(DE3) (BioModels MODEL2408040002), a genome-scale metabolic model of Escherichia coli. It holds 4 reactions and 5 genes.
The model assigns no subsystems; reactions are grouped by the KEGG pathway of their KEGG reaction, so a group may be only a fragment of its pathway.

- L-Aspartate + H+ → Beta-Alanine + CO2 in the cytosol. Aspartate 1-decarboxylase (EC 4.1.1.11, 4.1.1.15), encoded by panD [ECD_00130].
- Beta-Alanine + ATP + (R)-Pantoate → AMP + H+ + (R)-Pantothenate + Diphosphate in the cytosol. Pantothenate synthase (EC 6.3.2.1), encoded by panC [ECD_00132].
- 4-Aminobutanal + H2O + NAD+ → 4-Aminobutanoate + 2 H+ + NADH in the cytosol. Aminobutyraldehyde dehydrogenase (EC 1.2.1.-, 1.2.1.19, 1.2.1.3), encoded by patD [ECD_01401].
- 5,6-dihydrouracil + NAD+ ⇌ H+ + NADH + Uracil in the cytosol. Dihydrouracil dehydrogenase (NAD) (EC 1.3.1.1), encoded by preA [ECD_02076] and preT [ECD_02075].